Organism: Homo sapiens
Source: PhosphoSitePlus regulatory sites

Modified sites with a known effect (2):
- S10 phosphorylation: TKQTARKsTGGKAPR | domain Histone | process: cell cycle regulation | PMID 38072047
- K18 acetylation: TGGKAPRkQLATKAA | domain Histone | process: transcription, induced | PMID 37777542

Protein: H3-5 (H3.5 histone)
UniProt: Q6NXT2
